Pathway figure: Disease/drug mapping is the process to map all known disease genes (pink) and all known drug targets (light blue) against all KEGG pathway maps
Paper: KEGG for integration and interpretation of large-scale molecular data sets. Minoru Kanehisa, et al. Nucleic Acids Res. 2012 Jan;40(Database issue):D109-D114. PMC3245020, F3
Possible Homo sapiens genes, matched automatically to the figure's text: APP, NCSTN, IDE, LPL, APOE, BAD, CASP3, FADD, BID, SNCA, ATF6, TNF, GSK3B, CASP7

Caption: Disease/drug mapping is the process to map all known disease genes (pink) and all known drug targets (light blue) against all KEGG pathway maps. This is the mapping result of the Alzheimer's disease pathway map (hsa05010), which reveals relationships with other neurodegenerative diseases.
